MNXR133299: kanamycin kinase

Reaction: neamine (MNXM12436) + ATP (MNXM3) = Neamine 3'-phosphate (MNXM168668) + ADP (MNXM40333)
Not balanced or not checked.
Compounds:
- neamine (MNXM12436; chebi:65076), C12H30N4O6, charge 4, SMILES [NH3+]C[C@H]1O[C@H](O[C@H]2[C@H](O)[C@@H](O)[C@H]([NH3+])C[C@@H]2[NH3+])[C@H]([NH3+])[C@@H](O)[C@@H]1O
- ATP (MNXM3; chebi:30616), C10H12N5O13P3, charge -4, SMILES NC1=NC=NC2=C1N=CN2[C@@H]1O[C@H](COP(=O)([O-])OP(=O)([O-])OP(=O)([O-])[O-])[C@@H](O)[C@H]1O
- Neamine 3'-phosphate (MNXM168668; sabiorkM:21314)
- ADP (MNXM40333; chebi:456216), C10H12N5O10P2, charge -3, SMILES NC1=NC=NC2=C1N=CN2[C@@H]1O[C@H](COP(=O)([O-])OP(=O)([O-])[O-])[C@@H](O)[C@H]1O
EC numbers: 2.7.1.95 (kanamycin kinase)

The same reaction in each source database:
- SABIO-RK 7226: ATP + Neamine = ADP + Neamine 3'-phosphate
